MNXR200886: reaction in the MetaNetX namespace

Reaction: (5S)-3-[(1S,2R,4aR,6R,8aS)-2-(but-2-en-2-yl)-3,4a,6-trimethyl-1,2,4a,5,6,7,8,8a-octahydronaphthalene-1-carbonyl]-5-(2-methylpropyl)-2,5-dihydro-1H-pyrrol-2-one = 3-{[(1S,2R,4aR,6R,8aS)-2-(but-2-en-2-yl)-3,4a,6-trimethyl-1,2,4a,5,6,7,8,8a-octahydronaphthalen-1-yl](hydroxy)methylidene}-5-(2-methylpropyl)-2,3-dihydro-1H-pyrrol-2-one
Mass and charge balanced.
Compounds:
- (5S)-3-[(1S,2R,4aR,6R,8aS)-2-(but-2-en-2-yl)-3,4a,6-trimethyl-1,2,4a,5,6,7,8,8a-octahydronaphthalene-1-carbonyl]-5-(2-methylpropyl)-2,5-dihydro-1H-pyrrol-2-one (MNXM1129101; chebi:169934), C26H39NO2, charge 0, SMILES C/C=C(\C)[C@@H]1C(C)=C[C@]2(C)C[C@H](C)CC[C@H]2[C@@H]1C(=O)C1=C[C@H](CC(C)C)NC1=O
- 3-{[(1S,2R,4aR,6R,8aS)-2-(but-2-en-2-yl)-3,4a,6-trimethyl-1,2,4a,5,6,7,8,8a-octahydronaphthalen-1-yl](hydroxy)methylidene}-5-(2-methylpropyl)-2,3-dihydro-1H-pyrrol-2-one (MNXM1129102; chebi:169935), C26H39NO2, charge 0, SMILES C/C=C(\C)[C@@H]1C(C)=C[C@]2(C)C[C@H](C)CC[C@H]2[C@@H]1/C(O)=C1\C=C(CC(C)C)NC1=O

The same reaction in each source database:
- Rhea 67300: (5S)-3-[(1S,2R,4aR,6R,8aS)-2-(but-2-en-2-yl)-3,4a,6-trimethyl-1,2,4a,5,6,7,8,8a-octahydronaphthalene-1-carbonyl]-5-(2-methylpropyl)-2,5-dihydro-1H-pyrrol-2-one = 3-{[(1S,2R,4aR,6R,8aS)-2-(but-2-en-2-yl)-3,4a,6-trimethyl-1,2,4a,5,6,7,8,8a-octahydronaphthalen-1-yl](hydroxy)methylidene}-5-(2-methylpropyl)-2,3-dihydro-1H-pyrrol-2-one
